MNXR201453: reaction in the MetaNetX namespace

Reaction: glyoxal + CO2 + a 2'-deoxyadenosine in single-stranded DNA + succinate = 2-oxoglutarate + a 1,N(6)-etheno-2'-deoxyadenosine in single-stranded DNA + O2 + H2O
Not balanced or not checked.

The same reaction in each source database:
- Rhea 70459: a 1,N(6)-etheno-2'-deoxyadenosine in single-stranded DNA + 2-oxoglutarate + O2 + H2O = a 2'-deoxyadenosine in single-stranded DNA + glyoxal + succinate + CO2
